ginsenosides biosynthesis (MetaCyc pathway)

18 reactions in ModelSEED biochemistry, ordered through shared intermediates.

1. Squalene 2,3-oxide => beta-Amyrin
  (3S)-2,3-epoxy-2,3-dihydrosqualene mutase (cyclizing, beta-amyrin-forming), rxn04330; EC 5.4.99.39
2. 3 O2 + beta-Amyrin + 3 Reduced flavin <=> 4 H2O + 4 H+ + 3 Flavin + Caryophyllin
  unnamed reaction, rxn41235; EC 1.14.14.126
3. UDP-glucose + Caryophyllin <=> UDP + H+ + oleanolate 3-O-beta-D-glucoside
  unnamed reaction, rxn48005; EC 2.4.1.dx; dG'0 -1.4 +/- 0.6 kcal/mol (eQuilibrator)
4. oleanolate 3-O-beta-D-glucoside => Ginsenoside Ro
  unnamed reaction, rxn46714
5. H2O + Squalene 2,3-oxide => Dammarenediol II
  (S)-squalene-2,3-epoxide hydro-lyase (dammarenediol-II forming), rxn16547; EC 4.2.1.125
6. O2 + Reduced flavin + Dammarenediol II <=> H2O + H+ + Flavin + Protopanaxadiol
  unnamed reaction, rxn42103; EC 1.14.14.120
7. UDP-glucose + Protopanaxadiol <=> UDP + H+ + ginsenoside Rh2
  unnamed reaction, rxn42926; EC 2.4.1.dt; dG'0 -1.4 +/- 0.6 kcal/mol (eQuilibrator)
8. UDP-glucose + ginsenoside Rh2 <=> UDP + H+ + 20(S)-ginsenoside Rg3
  unnamed reaction, rxn45220; dG'0 -1.4 +/- 0.6 kcal/mol (eQuilibrator)
9. ginsenoside Rd + UDP-GLUCOSE <=> UDP + H+ + ginsenoside Rb1
  RXN-8887.c, rxn25213; EC 2.4.1.-; dG'0 -3.6 +/- 0.5 kcal/mol (eQuilibrator)
10. UDP-glucose + ginsenoside Rd <=> UDP + H+ + ginsenoside Rb1
  RXN-8887.c.metaexp.CPD-12575, rxn37377; EC 2.4.1.-, 2.4.1.314; dG'0 -3.0 +/- 0.6 kcal/mol (eQuilibrator)
11. UDP-glucose + Protopanaxatriol <=> UDP + H+ + ginsenoside Rh1
  unnamed reaction, rxn40497; EC 2.4.1.dw; dG'0 -1.4 +/- 0.6 kcal/mol (eQuilibrator)
12. dTDP-rhamnose + ginsenoside Rh1 <=> H+ + dTDP + ginsenoside Rg2
  unnamed reaction, rxn45035; dG'0 -4.0 +/- 0.7 kcal/mol (eQuilibrator)
13. UDP-glucose + Protopanaxatriol <=> UDP + H+ + Ginsenoside F1
  unnamed reaction, rxn41204; EC 2.4.1.ds
14. UDP-glucose + Ginsenoside F1 <=> UDP + H+ + Sanchinoside C1
  unnamed reaction, rxn41641; EC 2.4.1.dv; dG'0 -1.4 +/- 0.6 kcal/mol (eQuilibrator)
15. O2 + Reduced flavin + Protopanaxadiol <=> H2O + H+ + Flavin + Protopanaxatriol
  unnamed reaction, rxn43830; EC 1.14.14.121
16. UDP-glucose + ginsenoside F2 <=> UDP + H+ + ginsenoside Rd
  unnamed reaction, rxn44067; EC 2.4.1.du; dG'0 -1.4 +/- 0.6 kcal/mol (eQuilibrator)
17. UDP-glucose + (3beta,12beta)-3,12-dihydroxydammar-24-en-20-yl beta-D-glucopyranoside <=> UDP + H+ + ginsenoside F2
  unnamed reaction, rxn46266; dG'0 -1.4 +/- 0.6 kcal/mol (eQuilibrator)
18. UDP-glucose + Protopanaxadiol <=> UDP + H+ + (3beta,12beta)-3,12-dihydroxydammar-24-en-20-yl beta-D-glucopyranoside
  unnamed reaction, rxn48519

Classes: Triterpenoid Biosynthesis; Terpenoid Biosynthesis; Secondary Metabolite Biosynthesis